MNXR191153: Superoxide anion exchange

Reaction: superoxide (MNXM1107906) [side 1] = superoxide (MNXM1107906) [side 2]
Mass and charge balanced. Transport between compartments.
Compounds:
- superoxide (MNXM1107906; chebi:18421), O2, charge -1, SMILES [O][O-]

The same reaction in each source database:
- BiGG EX_o2s_e (Superoxide anion exchange): Superoxide anion [model boundary] = Superoxide anion [extracellular]
- BiGG O2St (Superoxide anion transport via diffusion (extracellular)): Superoxide anion [extracellular] = Superoxide anion [cytosol]
- BiGG O2Stex (Superoxide anion transport via diffusion (extracellular to periplasm)): Superoxide anion [periplasm] = Superoxide anion [extracellular]
- BiGG O2Stl (Superoxide anion transport via diffusion(lysosome)): Superoxide anion [lysosome] = Superoxide anion [cytosol]
- BiGG O2Stm (Superoxide anion transport via diffusion (mitochondria)): Superoxide anion [mitochondrion] = Superoxide anion [cytosol]
- BiGG O2Stn (Superoxide anion transport via diffusion (nucleus)): Superoxide anion [nucleus] = Superoxide anion [cytosol]
- BiGG O2Stx (Superoxide anion transport via diffusion (peroxisome)): Superoxide anion [peroxisome] = Superoxide anion [cytosol]
- ModelSEED rxn09030 (superoxide anion transport via diffusion (extracellular to periplasm); O2Stex; superoxide anion transport via diffusion): O2- [inside] = O2- [outside]
- ModelSEED rxn29735 (TRANS-RXNBWI-115401.ce.maizeexp.SUPER-OXIDE_SUPER-OXIDE; superoxide anion transport via diffusion): O2- [outside] = O2- [inside]
- ModelSEED rxn33031 (TRANS-RXNBWI-115401.cm.maizeexp.SUPER-OXIDE_SUPER-OXIDE; superoxide anion transport via diffusion): O2- [inside] = O2- [outside]
- ModelSEED rxn33034 (TR_met1134_c_p; superoxide anion transport via diffusion): O2- [inside] = O2- [outside]
- ModelSEED rxn33037 (TR_met1134_c_v; superoxide anion transport via diffusion): O2- [inside] = O2- [outside]
- VMH O2St: superoxide [cytosol] => superoxide [extracellular]
- VMH O2Stm: superoxide [cytosol] => superoxide [mitochondrion]
- VMH O2Stn: superoxide [cytosol] => superoxide [nucleus]
- VMH O2Stx: superoxide [cytosol] => superoxide [peroxisome]
